Reaction: (2S)-flavan-3-ol:NADP+ oxidoreductase
KEGG reaction R11426

[Equation]
(2S,3R)-Flavan-3-ol + 2 NADP+ <=> Anthocyanidin with a 3-hydroxy group + 2 NADPH + H+

[Compounds]
NADPH (C00005, C21H30N7O17P3)
NADP+ (C00006, C21H29N7O17P3)
H+ (C00080, H)
(2S,3R)-Flavan-3-ol (C21379, C15H14O2)
Anthocyanidin with a 3-hydroxy group (C21381, C15H11O2)

[Substrate-product pairs]
(2S,3R)-Flavan-3-ol / Anthocyanidin with a 3-hydroxy group (RC01553)

[Enzymes]
anthocyanidin reductase [(2S)-flavan-3-ol-forming] (EC 1.3.1.112)

[Cross-references]
RHEA: 51419
